GDF-15–mediated mechanisms of cardiac protection
Growth Differentiation Factor-15 as an Emerging Biomarker in Cardiology: Diagnostic and Prognostic Implications. Carla Lombardi, et al. J Pers Med. 2026 Jan;16(1). PMC12843272, F3

GDF-15–mediated mechanisms of cardiac protection. In cardiomyocytes, GDF-15 activates the Smad2/3 and Smad1/5/8 pathways to limit hypertrophy and apoptosis, enhances myocardial survival through the PI3K/PKB signaling cascade, and inhibits pro-apoptotic pathways involving JNK, Bad, and EGFR, thereby contributing to cardiac protection. GDF-15: Growth Differentiation Factor-15; EGFR: epidermal growth factor receptor; ERK: extracellular signal-regulated kinase; PKB: protein kinase B; NF-Kb: Nuclear Factor kappa B; JNK: c-Jun N-terminal kinase; CAS-3: Caspase-3; PI3K: phosphatidylinositol 3-kinase; BAD: Bcl-2-associated death promoter

Candidate Homo sapiens genes, from OCR of the figure and alias matching: EGFR, SMAD2, RHO, BAD
